Organism: Bacillus subtilis 168
Source: SubtiWiki

Genes in order:
1. tapA (BSU_24640): primer for TasA oligomerization
2. sipW (BSU_24630): signal peptidase I
3. tasA (BSU_24620): major component of biofilm matrix

Repressed by: abrB, sinR
Activated by: lutR, remA
Sigma factor: sigA
Description: sinR

Operon: tapA to tasA operon
